Organism: Homo sapiens
Source: DisGeNet, disease

Members (5):
GCG, GPBAR1, OPRM1, POMC, PON1

Category: Constipation